ADAMTS3: pathway-derived functional interactions
Reactome functional interaction network. Organism: Homo sapiens.

- ADAMTS3 acts on [catalysis] COL11A1, COL11A2, COL1A1, COL1A2, COL24A1, COL27A1, COL2A1, COL3A1, COL5A1, COL5A2, COL5A3.
- ADAMTS3 is acted on by [expression control] HSF1.